# SLC30A5
Organism: Homo sapiens

Complexes listed under this subunit:
ZNT5-ZNT6 proton-coupled zinc antiporter complex: SLC30A6, SLC30A5 [ComplexPortal; PMID 32179649, 14755292, 19759014]